Pathway: chorismate biosynthesis
Organism: Clostridium botulinum (strain 657 / Type Ba4)

Class: Metabolic intermediate biosynthesis

Sub-pathway: chorismate from D-erythrose 4-phosphate and phosphoenolpyruvate
Step 3 of 7: 3-dehydroquinate dehydratase, gene aroQ (CLJ_B2085), UniProt C3KXD9, EC 4.2.1.10
  3-dehydroquinate = 3-dehydroshikimate + H2O [RHEA:21096]
  Evidence for the pathway: by sequence model
Step 4 of 7: Shikimate dehydrogenase (NADP(+)), gene aroE (CLJ_B2770), UniProt C3L127, EC 1.1.1.25
  shikimate + NADP(+) = 3-dehydroshikimate + NADPH + H(+) [RHEA:17737]
  Evidence for the pathway: by sequence model
Step 5 of 7: Shikimate kinase, gene aroK (CLJ_B2086), UniProt C3KXE0, EC 2.7.1.71
  shikimate + ATP = 3-phosphoshikimate + ADP + H(+) [RHEA:13121]
  Cofactors: Mg(2+)
  Location: Cytoplasm
  Function: Catalyzes the specific phosphorylation of the 3-hydroxyl group of shikimic acid using ATP as a cosubstrate.
  Evidence for the pathway: by sequence model
